glucose-1-phosphate
Rattus norvegicus, Comparative Toxicogenomics Database, MeSH C031590

Effects on cell and tissue processes:
- [acetosulfame affects carbohydrate metabolic process] which results in decreased abundance of glucose-1-phosphate, in Feces (PMID 35588986)
- [Benzo(a)pyrene affects carbohydrate metabolic process] which results in increased abundance of glucose-1-phosphate, in Lung (PMID 36736873)
